iRC1080: Pentose phosphate pathway
Organism: Chlamydomonas reinhardtii
14 reactions and 13 genes.

reaction | equation | compartment | EC | gene rule | PMID
DRBK: Deoxyribokinase | ATP + Deoxyribose => 2-Deoxy-D-ribose 5-phosphate + ADP + H+ | cytosol | 2.7.1.15 | CRv4_Au5_s10_g143_t1 | -
G6PADH: Glucose-6-phosphate-1-dehydrogenase (g6p-A) | Alpha-D-glucose 6 phosphate + NADP+ => 6-phospho-D-glucono-1,5-lactone + H+ + NADPH | cytosol | 1.1.1.49 | CRv4_Au5_s17_g7556_t1 | -
G6PADHh: Glucose 6-phosphate dehydrogenase (g6p-A) | Alpha-D-glucose 6 phosphate + NADP+ => 6-phospho-D-glucono-1,5-lactone + H+ + NADPH | chloroplast | 1.1.1.49 | CRv4_Au5_s8_g15026_t1 | -
PGLh: 6-phosphogluconolactonase | 6-phospho-D-glucono-1,5-lactone + H2O => 6-Phospho-D-gluconate + H+ | chloroplast | 3.1.1.31 | CRv4_Au5_s1_g1656_t1 | -
PGDHh: 6-phosphogluconate dehydrogenase | 6-Phospho-D-gluconate + NADP+ => CO2 + NADPH + D-Ribulose 5-phosphate | chloroplast | 1.1.1.44, 1.1.1.351 | CRv4_Au5_s12_g3600_t1 | -
G6PBDH: Beta-D-Glucose-6-phosphate NADP+ 1-oxoreductase | Beta D glucose 6 phosphate + NADP+ => 6-phospho-D-glucono-1,5-lactone + H+ + NADPH | cytosol | 1.1.1.363, 1.1.1.49 | CRv4_Au5_s17_g7556_t1 | -
G6PBDHh: Glucose 6-phosphate dehydrogenase (g6p-B) | Beta D glucose 6 phosphate + NADP+ => 6-phospho-D-glucono-1,5-lactone + H+ + NADPH | chloroplast | 1.1.1.363, 1.1.1.49 | CRv4_Au5_s8_g15026_t1 | -
GNKh: Gluconokinase | ATP + D-Gluconate => 6-Phospho-D-gluconate + ADP + H+ | chloroplast | 2.7.1.12 | CRv4_JGI3_117996_t1 | -
GND: Phosphogluconate dehydrogenase | 6-Phospho-D-gluconate + NADP+ => CO2 + NADPH + D-Ribulose 5-phosphate | cytosol | 1.1.1.44, 1.1.1.351 | CRv4_Au5_s12_g3600_t2 | -
PPM: Phosphopentomutase | Alpha-D-Ribose 1-phosphate <=> Alpha-D-Ribose 5-phosphate | cytosol | 5.4.2.7, 5.4.2.2 | CRv4_Au5_s1_g1224_t1 or CRv4_Au5_s13_g5035_t2 | -
PPMh: Phosphopentosemutase | Alpha-D-Ribose 1-phosphate <=> Alpha-D-Ribose 5-phosphate | chloroplast | 5.4.2.7, 5.4.2.2 | CRv4_Au5_s13_g5035_t1 | -
RPDPK: Ribose-phosphate diphosphokinase, chloroplast | ATP + Alpha-D-Ribose 5-phosphate <=> AMP + H+ + 5-Phospho-alpha-D-ribose 1-diphosphate | chloroplast | 2.7.6.1 | CRv4_Au5_s8_g15040_t1 or CRv4_Au5_s9_g15363_t1 | -
RBK: Ribokinase | ATP + D-Ribose => ADP + H+ + Alpha-D-Ribose 5-phosphate | cytosol | 2.7.1.15 | CRv4_Au5_s10_g143_t1 | -
TAh: Transaldolase | Glyceraldehyde 3-phosphate + Sedoheptulose 7-phosphate <=> D-Erythrose 4-phosphate + Beta-D-Fructose 6-phosphate | chloroplast | 2.2.1.2 | CRv4_Au5_s1_g1622_t1 | -